Organism: Escherichia coli O81 (strain ED1a)

Member: Glycogen debranching enzyme, gene glgX (ECED1_4106), UniProt B7N1M3, EC 3.2.1.196
  Hydrolysis of (1->6)-alpha-D-glucosidic linkages to branches with degrees of polymerization of three or four glucose residues in limit dextrin.
  Function: Removes maltotriose and maltotetraose chains that are attached by 1,6-alpha-linkage to the limit dextrin main chain, generating a debranched limit dextrin.
  Evidence for the pathway: by sequence model

Pathway: glycogen degradation (glycan degradation) in Escherichia coli O81 (strain ED1a).
